Organism: Saccharomyces cerevisiae S288C
EC: 3.1.2.4
Location: Mitochondrion
General function: Involved in catalytic activity
Specific function: Hydrolyzes 3-hydroxyisobutyryl-CoA (HIBYL-CoA), a saline catabolite. Has high activity toward isobutyryl-CoA. Could be an isobutyryl-CoA dehydrogenase that functions in valine catabolism. Also hydrolyzes 3-hydroxypropanoyl-CoA. Has an indirect role in endocytic membrane trafficking. May have a function in protein biosynthesis in mitochondrial small ribosomal subunit

## Reactions
(S)-3-hydroxypalmitoyl-CoA <=> hexadec-2-enoyl-CoA + water
(S)-3-hydroxytetradecanoyl-CoA <=> (2E)-Tetradecenoyl-CoA + water
(S)-3-hydroxydecanoyl-CoA <=> (2E)-Decenoyl-CoA + water
(S)-Hydroxyoctanoyl-CoA <=> (2E)-Octenoyl-CoA + water
(S)-Hydroxyhexanoyl-CoA <=> trans-2-Hexenoyl-CoA + water

## Pathways
Fatty acid metabolism (PW002460); beta-Alanine metabolism (PW002381); Fatty acid metabolism (ec00071); Propanoate metabolism (ec00640); Valine, leucine and isoleucine degradation (ec00280); beta-Alanine metabolism (ec00410)

## Metabolites
Coenzyme A; (S)-3-Hydroxyisobutyryl-CoA; (2E)-Dodecenoyl-CoA; (S)-3-Hydroxyisobutyric acid; (S)-3-hydroxydecanoyl-CoA; (S)-3-hydroxylauroyl-CoA; (S)-3-hydroxypalmitoyl-CoA; hexadec-2-enoyl-CoA; (S)-3-hydroxytetradecanoyl-CoA; water; 3-Hydroxybutyryl-CoA; Crotonoyl-CoA; (S)-Hydroxyoctanoyl-CoA; (S)-Hydroxyhexanoyl-CoA; trans-2-Hexenoyl-CoA; (2E)-Tetradecenoyl-CoA; (2E)-Decenoyl-CoA; (2E)-Octenoyl-CoA

## Gene Ontology
Function: catalytic activity
Process: metabolic process

## References
PMID 9169867, PMID 17322287, PMID 2903861, PMID 17761666, PMID 11378903, PMID 12697341, PMID 14562095, PMID 14562106, PMID 14566057, PMID 14576278, PMID 16823961

Protein: 3-hydroxyisobutyryl-CoA hydrolase, mitochondrial (EHD3, YDR036C, UniProt P28817); also called 3-hydroxyisobutyryl-coenzyme A hydrolase, HIB-CoA hydrolase, HIBYL-CoA-H